MetaCyc pathway class: Carbon Disulfide Degradation

ModelSEED biochemistry holds 8 reactions in this class.

Broader classes: Degradation/Utilization/Assimilation-Other; Degradation/Utilization/Assimilation

Pathways whose reactions all fall in this class (3):
- carbon disulfide oxidation I (anaerobic) (2 reactions)
- carbon disulfide oxidation II (aerobic) (3 reactions)
- carbon disulfide oxidation III (metazoa) (5 reactions)